Production of IL10 via the Sirtuin1 signaling cascade
KEGG network element N01778, Homo sapiens
Type: Reference

Definition:
NAD -> SIRT1 -> PBX1 => IL10

Steps:
(1) NAD (NAD+) activates SIRT1.
(2) SIRT1 activates PBX1.
(3) PBX1 induces expression of IL10.

Metabolites:
NAD+ (C00003)

Genes:
SIRT1; sirtuin 1 (GeneID 23411)
PBX1; PBX homeobox 1 (GeneID 5087)
IL10; interleukin 10 (GeneID 3586)

Network maps:
Efferocytosis (nt06535)

Pathways:
Efferocytosis (hsa04148)

References:
Zhang S et al. Efferocytosis Fuels Requirements of Fatty Acid Oxidation and the Electron Transport Chain to Polarize Macrophages for Tissue Repair. Cell Metab 29:443-456.e5 (2019) PMID:30595481
Saraiva M et al. Biology and therapeutic potential of interleukin-10. J Exp Med 217:jem.20190418 (2020) PMID:31611251
